Curated chemical-gene interactions, Comparative Toxicogenomics Database
Organism: Mus musculus

The compound results in decreased expression of:
- Fasl (PMID 18559535)

Interactions in context:
- [enterotoxin B, staphylococcal co-treated with the compound] results in increased expression of CCNB1 (PMID 18559535)
- the compound inhibits the reaction [lipopolysaccharide, Escherichia coli O111 B4 results in decreased expression of ND1 mRNA] (PMID 21767162)
- the compound inhibits the reaction [lipopolysaccharide, Escherichia coli O111 B4 results in decreased expression of PTGS2 mRNA] (PMID 21767162)

Effects on cell and tissue processes:
- the compound inhibits the reaction [Phenytoin results in increased androgen metabolic process], in Liver (PMID 19903449)
- the compound inhibits the reaction [Phenytoin results in increased androgen metabolic process], in Brain, Microsomes (PMID 19226368)
- the compound inhibits the reaction [[Phenytoin results in increased androgen metabolic process] which results in increased abundance of Hydroxytestosterones], in Brain, Microsomes (PMID 19226368)
- the compound inhibits the reaction [[Phenytoin results in increased androgen metabolic process] which results in increased hydroxylation of Testosterone], in Liver (PMID 19903449)
- the compound inhibits the reaction [[Phenytoin results in increased androgen metabolic process] which results in increased hydroxylation of Testosterone], in Brain, Microsomes (PMID 19226368)
- [the compound results in decreased expression of FASLG] which results in decreased apoptotic process, in T-Lymphocytes (PMID 18559535)
- the compound inhibits the reaction [[9-cis-retinal results in increased cellular response to high light intensity] which results in increased cell death], in Photoreceptor Cells, Cell Line (PMID 24519941)
- [enterotoxin B, staphylococcal co-treated with the compound] results in increased cell differentiation, in T-Lymphocytes (PMID 18559535)

Compound: Chloramphenicol (MeSH D002701)
